UQCR11: pathway-derived functional interactions
Reactome functional interaction network. Organism: Homo sapiens.

- UQCR11 acts on [catalysis] CYCS.
- UQCR11 is acted on by [activation] BCS1L, LETM1, TTC19.
- UQCR11 is functionally linked, without direction, to [same complex, shared input] CYC1, MT-CYB, UQCR10, UQCRB, UQCRC1, UQCRC2, UQCRFS1, UQCRH, UQCRQ.